# LYN protein (gene LYN, UniProt Q6NUK7, HMDBP09453, locus 8q13)

Organism: Homo sapiens
Type: enzyme
General function: Involved in protein kinase activity
Specific function: ATP + a [protein]-L-tyrosine = ADP + a [protein]-L-tyrosine phosphate
Domains: SH2 (PF00017), SH3_1 (PF00018), Pkinase_Tyr (PF07714)

## Associated metabolites
Adenosine triphosphate; ADP

## Gene Ontology
Function: non-membrane spanning protein tyrosine kinase activity; protein tyrosine kinase activity; protein kinase activity; purine nucleoside binding; binding; catalytic activity; nucleoside binding; transferase activity; kinase activity; transferase activity, transferring phosphorus-containing groups; protein binding; atp binding; adenyl ribonucleotide binding; adenyl nucleotide binding
Process: peptidyl-tyrosine phosphorylation; protein amino acid phosphorylation; signaling pathway; metabolic process; phosphorylation; signaling; intracellular signaling pathway; cellular metabolic process; phosphate metabolic process; phosphorus metabolic process

## References
PMID 15489334